Organism: Escherichia coli (strain 55989 / EAEC)

Member: 7-cyano-7-deazaguanine synthase, gene queC (EC55989_0458), UniProt B7L681, EC 6.3.4.20
  7-carboxy-7-carbaguanine + NH4(+) + 2 ATP => 7-cyano-7-carbaguanine + 2 AMP + 2 diphosphate + 2 H(+) [RHEA:27982]
  7-carboxy-7-carbaguanine + ATP + H(+) => 7-carboxyadenylyl-7-carbaguanine + diphosphate [RHEA:85175]
  7-carboxyadenylyl-7-carbaguanine + NH4(+) => 7-amido-7-carbaguanine + AMP + 2 H(+) [RHEA:85179]
  7-amido-7-carbaguanine + ATP => 7-iminomethyladenylyl-7-carbaguanine + diphosphate [RHEA:85183]
  7-iminomethyladenylyl-7-carbaguanine => 7-cyano-7-carbaguanine + AMP + H(+) [RHEA:85187]
  Cofactors: Zn(2+)
  Evidence for the pathway: by sequence model

Pathway: 7-cyano-7-deazaguanine biosynthesis (purine metabolism) in Escherichia coli (strain 55989 / EAEC).
